lias, lipoic acid synthetase (Danio rerio)

Lipid-related gene in the LIPID MAPS Proteome Database (LMP011672). Gene ID 393528. UniProt Q6PHG4.

Synonyms: LS; zgc:66080
Alternate names: lipoyl synthase, mitochondrial; LS
EC Number: 2.8.1.8
Catalytic Activity: Protein N(6)-(octanoyl)lysine + 2 sulfur- (sulfur carrier) + 2 S-adenosyl-L-methionine = protein N(6)- (lipoyl)lysine + 2 (sulfur carrier) + 2 L-methionine + 2 5'- deoxyadenosine.
Cofactor: Name=[4Fe-4S] cluster; Xref=ChEBI:CHEBI:49883; Evidence={ECO:0000255 HAMAP-Rule:MF_03123}; Note=Binds 2 [4Fe-4S] clusters per subunit. One cluster is coordinated with 3 cysteines and an exchangeable S-adenosyl-L- methionine. {ECO:0000255 HAMAP-Rule:MF_03123};
Function: Catalyzes the radical-mediated insertion of two sulfur atoms into the C-6 and C-8 positions of the octanoyl moiety bound to the lipoyl domains of lipoate-dependent enzymes, thereby converting the octanoylated domains into lipoylated derivatives. {ECO:0000255 HAMAP-Rule:MF_03123}.
Pathway: Protein modification; protein lipoylation via endogenous pathway; protein N(6)-(lipoyl)lysine from octanoyl-[acyl-carrier- protein]: step 2/2. {ECO:0000255 HAMAP-Rule:MF_03123}.
Similarity: Belongs to the radical SAM superfamily. Lipoyl synthase family. {ECO:0000255 HAMAP-Rule:MF_03123}.
Subcellular Location: Mitochondrion {ECO:0000255 HAMAP- Rule:MF_03123}.
KEGG pathways: Lipoic acid metabolism; Metabolic pathways
GO function: 4 iron, 4 sulfur cluster binding (IEA); lipoate synthase activity (IEA); metal ion binding (IEA)
GO process: protein lipoylation (IEA)
GO component: mitochondrion (IEA)
Domains: Aldolase-type TIM barrel; Elongator protein 3/MiaB/NifB; Lipoyl synthase; Radical SAM